Pathway figure: Retinoid regulation of early lung development
Paper: Vitamin A-retinoid signaling in pulmonary development and disease. Hector A. Marquez, et al. Mol Cell Pediatr. 2016 Dec;3:28. PMC4969253, F1
Possible Homo sapiens genes, matched automatically to the figure's text: FGF10, DKK1, ACTA2, MYH11, SRF
Possible Mus musculus genes, matched automatically to the figure's text: Fgf10, Dkk1, Acta2, Myh11, Srf

Caption: Retinoid regulation of early lung development. a At the onset of lung development, mesodermal RA signaling suppresses Dkk1 to allow induction of Wnt pathway and inhibits Tgf-beta signaling to de-repress Fgf10 expression. Thus, RA coordinately controls proper Fgf10 levels to activate Fgf signaling to the foregut endoderm and form the lung primordium. RA regulation of Tgf-beta effects in endoderm has also been suggested. b During airway formation, mesodermal (mesenchymal) RA signaling restricts SM gene expression (Acta2, Myh11, Tagln) in distal lung, preventing ectopic and excessive SM differentiation while airways are branching. RA may potentially inhibit a key activator of SM transcription or induce a transcriptional repressor to control SM gene expression (diagram: myocardin, serum response factor, CArG DNA binding sites at SM gene promoters). Modified from Chen et al. [, ]
